Left side:
- 5-methylsulfanyl-2,3-dioxopentyl phosphate [5-(methylsulfanyl)-2,3-dioxopentyl phosphate(2−)]: CHEBI:58828; formula C6H9O6PS, charge -2; SMILES CSCCC(=O)C(=O)COP(=O)([O-])[O-]
- O2 [dioxygen]: CHEBI:15379; formula O2, charge 0; SMILES O=O
- H2O [water]: CHEBI:15377; formula H2O, charge 0; SMILES O
Right side:
- 4-methylsulfanyl-2-oxobutanoate [4-methylthio-2-oxobutanoate]: CHEBI:16723; formula C5H7O3S, charge -1; SMILES CSCCC(=O)C(=O)[O-]
- formate: CHEBI:15740; formula CHO2, charge -1; SMILES O=C[O-]
- phosphate [hydrogenphosphate]: CHEBI:43474; formula HO4P, charge -2; SMILES O=P([O-])([O-])O
- 2 x H(+) [hydron]: CHEBI:15378; formula H, charge 1; SMILES [H+]
Reaction SMILES (left to right): CSCCC(=O)C(=O)COP(=O)([O-])[O-].O=O.[H]O[H]>>CSCCC(=O)C(=O)[O-].[H]C(=O)[O-].O=P([O-])([O-])O.[H+].[H+]
Status: approved, chemically balanced.

These participants make up RHEA:27922: 5-methylsulfanyl-2,3-dioxopentyl phosphate + O2 + H2O = 4-methylsulfanyl-2-oxobutanoate + formate + phosphate + 2 H(+)
